Deciphering the Role of Oroxylin A in Liver Fibrosis
Deciphering the Role of Oroxylin A in Liver Fibrosis. Siqing Wang, et al. Drug Des Devel Ther. 2025;19(NA). PMC12495939, F3

Mechanism diagram of Oroxylin A activating ferritinophagy and inducing hepatic stellate cell senescence by regulating the cGAS-STING pathway

Automatic matches of the figure's words to Homo sapiens gene names (unchecked): CGAS, IRF3, NCOA4
